A human signalling or metabolic network element (an asterisk marks a variant)

Definition:
E6 -| TADA3

Steps:
(1) E6 (Alphapapillomavirus protein E6) inhibits TADA3.

Perturbants:
* K21807 (E6)  E6; HPV protein E6

Genes:
* TADA3; transcriptional adaptor 3 (GeneID 10474)

The network described above: HPV E6 to p300-p21-Cell cycle G1/S
KEGG network element N00349, Homo sapiens
Type: Pathogen

Network maps:
* Human papillomavirus (HPV) (nt06166)

Pathways:
* Human papillomavirus infection (hsa05165)

Diseases:
* Cervical cancer (H00030)

References:
* Moody CA and Laimins LA. Human papillomavirus oncoproteins: pathways to transformation. Nat Rev Cancer 10:550-60 (2010) PMID:20592731
* Kumar A et al. Human papillomavirus oncoprotein E6 inactivates the transcriptional coactivator human ADA3. Mol Cell Biol 22:5801-12 (2002) PMID:12138191
